Monoterpenoid biosynthesis

ModelSEED model template for mycobacteria. Each reaction is followed by the functional roles that bring it into a model.

(+)-Bornyl-diphosphate <=> Geranyldiphosphate (rxn01469; conditional)
Geranyldiphosphate <=> PPi + Camphene (rxn14337; conditional)
1,8-Cineol <=> 6-endo-Hydroxycineole (rxn15787; gapfilling)
NAD + 6-endo-Hydroxycineole <=> NADH + H+ + 6-Oxocineole (rxn02147; conditional)
  requires: 6-endo-hydroxycineole dehydrogenase (EC 1.1.1.241)
NADPH + O2 + H+ + 6-Oxocineole <=> H2O + NADP + 1,6,6-Trimethyl-2,7-dioxabicyclo[3.2.2]nonan-3-one (rxn02148; conditional)
1,6,6-Trimethyl-2,7-dioxabicyclo[3.2.2]nonan-3-one <=> 4,5-Dihydro-5,5-dimethyl-4-(3-oxobutyl)furan-2(3H)-one (rxn11611; gapfilling)
Iridotrial => 7-Deoxyloganate (rxn15788; gapfilling)
NADPH + O2 + H+ + 7-Deoxyloganate <=> H2O + NADP + Loganate (rxn04065; conditional)
NADPH + O2 + H+ + Loganate <=> 2 H2O + NADP + Secologanate (rxn04066; conditional)
Loganate <=> H2O + 10-Deoxygeniposidic acid (rxn04127; gapfilling)